Reaction: D-alanine + a nascent peptidoglycan with (L-alanyl-gamma-D-glutamyl-meso-2,6-diaminopimeloyl-D-alanine) tetrapeptide = a nascent peptidoglycan with (L-alanyl-gamma-D-glutamyl-meso-2,6-diaminopimeloyl-D-alanyl-D-alanine) pentapeptide + H2O
Not balanced or not checked.

The same reaction in each source database:
- MetaCyc: a nascent peptidoglycan with (L-alanyl-gamma-D-glutamyl-meso-2,6-diaminopimeloyl-D-alanyl-D-alanine) pentapeptide + H2O => a nascent peptidoglycan with (L-alanyl-gamma-D-glutamyl-meso-2,6-diaminopimeloyl-D-alanine) tetrapeptide + D-alanine

Names: serine-type D-Ala-D-Ala carboxypeptidase
EC numbers: 3.4.16.4 (serine-type D-Ala-D-Ala carboxypeptidase)
Source identifiers: MetaCyc RXN-16649
MetaNetX MNXR120266
